RET mutation
KEGG variant 5979v3, Homo sapiens
Type: Loss of function
Gene: RET  proto-oncogene tyrosine-protein kinase receptor Ret isoform a precursor

## Variations
mutations; OmimVar: 164761

## Networks
MAPK signaling (nt06526)

## Diseases
Hirschsprung disease (H00910)

## References
Takahashi M. RET receptor signaling: Function in development, metabolic disease, and cancer. Proc Jpn Acad Ser B Phys Biol Sci 98:112-125 (2022) PMID:35283407
